EC 3.2.1.4: cellulase (BRENDA) (part 49 of 49)
Reaction: endohydrolysis of (1->4)-beta-D-glucosidic linkages in cellulose, lichenin and cereal beta-D-glucans

Names used (continued):
- GH45 endoglucanase; Gloeophyllum trabeum, Thermothelomyces thermophilus [Berto 2019]
- gh45-1; Neurospora crassa [Kadowaki 2015]
- GH5 cellulase; Aspergillus glaucus [Li 2018a]
- GH5 endoglucanase; Rasamsonia emersonii, Aspergillus niger, Stegonsporium opalus [Zheng 2018]
- GH5-CBM3 endo-cellulase; Bacillus subtilis [Ma 2020]
- GH6 endoglucanase; uncultured bacterium [Jensen 2018]
- GH7 endoglucanase; Thermochaetoides thermophila [Hua 2018]
- GH9 termite cellulase; Reticulitermes speratus [Ni 2010]
- Glu1; Trichoderma asperellum [Loc 2016]
- Glu2; Trichoderma asperellum [Loc 2016]
- glycoside hydrolase family 9 endoglucanase; uncultured bacterium [Schroeder 2018]
- GtGH45; Gloeophyllum trabeum [Berto 2019]
- Lp-egl-1; Lyrodus pedicellatus [Xu 2004]
- manganese dependent endoglucanase; Phanerodontia chrysosporium [Huy 2016b]
- Maxazyme; Trichoderma reesei [Kubicek-Pranz 1991]
- Meicelase; Trichoderma viride [Okada 1976]
- mesophilic endoglucanase; Stegonsporium opalus [Zheng 2018]
- mgCel6A; uncultured bacterium [Jensen 2018]
- MtGH45; Thermothelomyces thermophilus [Berto 2019]
- nmGH45; uncultured bacterium [Zhao 2018]
- Onozuka R10; Trichoderma reesei [Kubicek-Pranz 1991]
- PaPopCel1; Populus alba [Hartati 2008]
- PF0854; Pyrococcus furiosus [Kataoka 2012, Kataoka 2014c]
- PF0854 (locus name); Pyrococcus furiosus [Kataoka 2014a]
- PH1171; Pyrococcus horikoshii [Kim 2011b, Kim 2010b]
- PH1171 (locus name); Pyrococcus horikoshii [Ando 2002, Kim 2010a]
- PttCel9A; Populus tremula x Populus tremuloides [Rudsander 2008]
- RCE1; Rhizopus arrhizus [Murashima 2002]
- RCE2; Rhizopus arrhizus [Murashima 2002]
- Roth 3056; Trichoderma reesei [Kubicek-Pranz 1991]
- RtGH124; Acetivibrio thermocellus [Urresti 2018]
- Rucel5B; uncultured rumen bacterium [Bao 2011]
- Sl-cel7; Solanum lycopersicum [Karczmarek 2008]
- Sl-cel9C1; Solanum lycopersicum [Karczmarek 2008]
- SnEG54; Mesocentrotus nudus [Okumura 2010]
- SoCel5; Stegonsporium opalus [Zheng 2018]
- ssgluc; Saccharolobus shibatae [Boyce 2018]
- SSO1354; Saccharolobus solfataricus [Maurelli 2008, Klose 2012]
- SSO1354 (locus name); Saccharolobus solfataricus [Klose 2012]
- SSO1354 enzyme; Saccharolobus solfataricus [Girfoglio 2012]
- SSO1354 protein; Saccharolobus solfataricus [Maurelli 2008]
- SSO1949; Saccharolobus solfataricus [Huang 2005b]
- SSO1949 (locus name); Saccharolobus solfataricus [Huang 2005a, Kufner 2013]
- SSO2534; Saccharolobus solfataricus [Huang 2005a]
- STCE1; Staphylotrichum coccosporum [Koga 2008]
- Sumizyme; Trichoderma reesei [Kubicek-Pranz 1991]
- T12-GE40; Geobacillus thermodenitrificans [Daas 2018]
- TC Serva; Trichoderma reesei [Kubicek-Pranz 1991]
- TeEG-I; Teleogryllus emma [Kim 2008b]
- TeEgl5A; Rasamsonia emersonii [Zheng 2018]
- TfCel9A; Thermobifida fusca [Rudsander 2008]
- ThEG; Trametes hirsuta [Nozaki 2007]
- theme C glycoside hydrolase family 9 endo-beta-glucanase; uncultured bacterium [Schroeder 2018]
- thermostable carboxymethyl cellulase; Cryptococcus sp. S-2 [Thongekkaew 2008]
- THITE_2110957; Thermothielavioides terrestris [Gao 2017]
- TM_1525; Thermotoga maritima [Zhang 2015b]
- TM_1751; Thermotoga maritima [McCleary 2014]
- umcel5G; uncultured microorganism [Feng 2007]
- umcel9y-1; uncultured bacterium [Zhou 2016]
- Vul_Cel5A; uncultured archaeon [Suleiman 2019]

Organism:
- ATCC 32629; Sporotrichum pulverulentum [Eriksson 1988]
- presence of two independent endogenous and symbiotic cellulolytic systems in flagellate-harboring termites; Reticulitermes flavipes [Tokuda 2007]
- Salinivibrio sp. NTU-05 [Wang 2009b]

Temperature Stability [°C]:
- 10 70 purified native enzyme, highly stable in the temperature range of 10-40°C, the activity declines rapidly as the temperature increases above 60°C, 12% activity remains at 70°C after 4 h. At 10°C, the enzyme exhibits no loss of activity, even after 24 h Salinivibrio sp. NTU-05 [Wang 2009b]
- 36 30 min, 50% loss of activity of cellulase 4.8, 25% loss of activity of cellulase 4.5; Phaseolus vulgaris [Lew 1974]
- 50 purified recombinant mutant CtLic26A-Cel5, maximally stable; Acetivibrio thermocellus [Ahmed 2009]

pH Optimum:
- 4.3 truncated enzyme mutant CtLic26A-Cel5; Acetivibrio thermocellus [Ahmed 2009]
- 4.8 5.6 cellulase 4.8; Phaseolus vulgaris [Lew 1974]
- 5.7 6.2 cellulase 4.5; Phaseolus vulgaris [Lew 1974]
- 7.5 Salinivibrio sp. NTU-05 [Wang 2009b]

Temperature Range [°C]:
- 10 60 activity range, profile, overview Salinivibrio sp. NTU-05 [Wang 2009b]
- 40 90 temperature profile; Acetivibrio thermocellus [Ahmed 2009]

pH Range:
- 3 8 pH profile; Acetivibrio thermocellus [Ahmed 2009]
- 5 9 activity range, 80% of maximal activity at pH 6.5 and pH 8.5, profile, overview Salinivibrio sp. NTU-05 [Wang 2009b]

KM (mM):
- kinetics, native enzyme Salinivibrio sp. NTU-05 [Wang 2009b]

Specific activity (µmol/min/mg):
- 32.4 purified native enzyme Salinivibrio sp. NTU-05 [Wang 2009b]

References:
[Eriksson 1988] Eriksson, K.E.; Pettersson, B. endo-1,4-beta-Glucanases of Sporotrichum pulverulentum (1988), Methods Enzymol., 160, 368-376.
[Kubicek-Pranz 1991] Kubicek-Pranz, E.M.; Gsur, A.; Hayn, M.; Kubicek, C.P. Characterization of commercial Trichoderma reesei cellulase preparation by denaturing electrophoresis (SDS-PAGE) and immunostaining using monoclonal antibodies (1991), Biotechnol. Appl. Biochem., 14, 317-323.
[Okada 1976] Okada, G. Enzymatic studies on a cellulase system of Trichoderma viride. IV. Purification and properties of a less-random type cellulase (1976), J. Biochem., 80, 913-922.
[Lew 1974] Lew, F.T.; Lewis, L.N. Purification and properties of cellulase from Phaseolus vulgaris (1974), Phytochemistry, 13, 1359-1366.
[Murashima 2002] Murashima, K.; Nishimura, T.; Nakamura, Y.; Koga, J.; Moriya, T.; Sumida, N.; Yaguchi, T.; Kono, T. Purification and characterization of new endo-1,4-beta-D-glucanases from Rhizopus oryzae (2002), Enzyme Microb. Technol., 30, 319-326.
[Xu 2004] Xu, P.; Distel, D.L. Purification and characterization of an endo-1,4-beta-D-glucanase from the cellulolytic system of the wood-boring marine mollusk Lyrodus pedicellatus (Bivalvia: Teredinidae) (2004), Mar. Biol., 144, 947-953.
[Feng 2007] Feng, Y.; Duan, C.J.; Pang, H.; Mo, X.C.; Wu, C.F.; Yu, Y.; Hu, Y.L.; Wei, J.; Tang, J.L.; Feng, J.X. Cloning and identification of novel cellulase genes from uncultured microorganisms in rabbit cecum and characterization of the expressed cellulases (2007), Appl. Microbiol. Biotechnol., 75, 319-328.
[Nozaki 2007] Nozaki, K.; Seki, T.; Matsui, K.; Mizuno, M.; Kanda, T.; Amano, Y. Structure and characteristics of an endo-beta-1,4-glucanase, isolated from Trametes hirsuta, with high degradation to crystalline cellulose (2007), Biosci. Biotechnol. Biochem., 71, 2375-2382.
[Tokuda 2007] Tokuda, G.; Watanabe, H.; Lo, N. Does correlation of cellulase gene expression and cellulolytic activity in the gut of termite suggest synergistic collaboration of cellulases? (2007), Gene, 401, 131-134.
[Koga 2008] Koga, J.; Baba, Y.; Shimonaka, A.; Nishimura, T.; Hanamura, S.; Kono, T. Purification and characterization of a new family 45 endoglucanase, STCE1, from Staphylotrichum coccosporum and its overproduction in Humicola insolens (2008), Appl. Environ. Microbiol., 74, 4210-4217.
[Rudsander 2008] Rudsander, U.J.; Sandstrom, C.; Piens, K.; Master, E.R.; Wilson, D.B.; Brumer Iii, H.; Kenne, L.; Teeri, T.T. Comparative NMR analysis of cellooligosaccharide hydrolysis by GH9 bacterial and plant endo-1,4-beta-glucanases (2008), Biochemistry, 47, 5235-5241.
[Kim 2008b] Kim, N.; Choo, Y.M.; Lee, K.S.; Hong, S.J.; Seol, K.Y.; Je, Y.H.; Sohn, H.D.; Jin, B.R. Molecular cloning and characterization of a glycosyl hydrolase family 9 cellulase distributed throughout the digestive tract of the cricket Teleogryllus emma (2008), Comp. Biochem. Physiol. B, 150, 368-376.
[Maurelli 2008] Maurelli, L.; Giovane, A.; Esposito, A.; Moracci, M.; Fiume, I.; Rossi, M.; Morana, A. Evidence that the xylanase activity from Sulfolobus solfataricus Oalpha is encoded by the endoglucanase precursor gene (sso1354) and characterization of the associated cellulase activity (2008), Extremophiles, 12, 689-700.
[Karczmarek 2008] Karczmarek, A.; Fudali, S.; Lichocka, M.; Sobczak, M.; Kurek, W.; Janakowski, S.; Roosien, J.; Golinowski, W.; Bakker, J.; Goverse, A.; Helder, J. Expression of two functionally distinct plant endo-beta-1,4-glucanases is essential for the compatible interaction between potato cyst nematode and its hosts (2008), Mol. Plant Microbe Interact., 21, 791-798.
[Hartati 2008] Hartati, S.; Sudarmonowati, E.; Park, Y.W.; Kaku, T.; Kaida, R.; Baba, K.; Hayashi, T. Overexpression of poplar cellulase accelerates growth and disturbs the closing movements of leaves in sengon (2008), Plant Physiol., 147, 552-561.
[Thongekkaew 2008] Thongekkaew, J.; Ikeda, H.; Masaki, K.; Iefuji, H. An acidic and thermostable carboxymethyl cellulase from the yeast Cryptococcus sp. S-2: purification, characterization and improvement of its recombinant enzyme production by high cell-density fermentation of Pichia pastoris (2008), Protein Expr. Purif., 60, 140-146.
[Okumura 2010] Okumura, F.; Kameda, H.; Ojima, T.; Hatakeyama, S. Expression of recombinant sea urchin cellulase SnEG54 using mammalian cell lines (2010), Biochem. Biophys. Res. Commun., 395, 352-355.
[Ni 2010] Ni, J.; Takehara, M.; Watanabe, H. Identification of activity related amino acid mutations of a GH9 termite cellulase (2010), Biores. Technol., 101, 6438-6446.
[Ahmed 2009] Ahmed, S.; Deka, D.; Jawed, M.; Goyal, D.; Fontes, C.; Goyal, A. Biochemical characterization of a recombinant derivative (CtLic26A-Cel5) of a cellulosomal cellulase from Clostridium thermocellum (2009), Curr. Trends Biotechnol. Pharm., 3, 56-63.
[Wang 2009b] Wang, C.; Hsieh, Y.; Ng, C.; Chan, H.; Lin, H.; Tzeng, W.; Shyu, Y. Purification and characterization of a novel halostable cellulase from Salinivibrio sp. strain NTU-05 (2009), Enzyme Microb. Technol., 44, 373-379.
[Bao 2011] Bao, L.; Huang, Q.; Chang, L.; Zhou, J.; Lu, H. Screening and characterization of a cellulase with endocellulase and exocellulase activity from yak rumen metagenome (2011), J. Mol. Catal. B, 73, 104-110.
[Kataoka 2012] Kataoka, M.; Kim, H.W.; Ishikawa, K. Crystallization and preliminary X-ray analysis of a hyperthermophilic endoglucanase from Pyrococcus furiosus (2012), Acta Crystallogr. Sect. F, 68, 328-329.
[Girfoglio 2012] Girfoglio, M.; Rossi, M.; Cannio, R. Cellulose degradation by Sulfolobus solfataricus requires a cell-anchored endo-beta-1-4-glucanase (2012), J. Bacteriol., 194, 5091-5100.
[Ando 2002] Ando, S.; Ishida, H.; Kosugi, Y.; Ishikawa, K. Hyperthermostable endoglucanase from Pyrococcus horikoshii (2002), Appl. Environ. Microbiol., 68, 430-433.
[Huang 2005a] Huang, Y.; Krauss, G.; Cottaz, S.; Driguez, H.; Lipps, G. A highly acid-stable and thermostable endo-beta-glucanase from the thermoacidophilic archaeon Sulfolobus solfataricus (2005), Biochem. J., 385, 581-588.
[Klose 2012] Klose, H.; Röder, J.; Girfoglio, M.; Fischer, R.; Commandeur, U. Hyperthermophilic endoglucanase for in planta lignocellulose conversion (2012), Biotechnol. Biofuels, 5, 63.
[Kufner 2013] Kufner, K.; Lipps, G. Construction of a chimeric thermoacidophilic beta-endoglucanase (2013), BMC Biochem., 14, 11.
[Kim 2010a] Kim, H.W.; Ishikawa, K. Complete saccharification of cellulose at high temperature using endocellulase and beta-glucosidase from Pyrococcus sp. (2010), J. Microbiol. Biotechnol., 20, 889-892.
[Kataoka 2014a] Kataoka, M.; Ishikawa, K. A new crystal form of a hyperthermophilic endocellulase (2014), Acta Crystallogr. Sect. F, 70, 878-883.
[McCleary 2014] McCleary, B.V.; Mangan, D.; Daly, R.; Fort, S.; Ivory, R.; McCormack, N. Novel substrates for the measurement of endo-1,4-beta-glucanase (endo-cellulase) (2014), Carbohydr. Res., 385, 9-17.
[Zhou 2016] Zhou, Y.; Wang, X.; Wei, W.; Xu, J.; Wang, W.; Xie, Z.; Zhang, Z.; Jiang, H.; Wang, Q.; Wei, C. A novel efficient beta-glucanase from a paddy soil microbial metagenome with versatile activities (2016), Biotechnol. Biofuels, 9, 36.
[Kadowaki 2015] Kadowaki, M.A.; Camilo, C.M.; Muniz, A.B.; Polikarpov, I. Functional characterization and low-resolution structure of an endoglucanase Cel45A from the filamentous fungus Neurospora crassa OR74A: thermostable enzyme with high activity toward lichenan and beta-glucan (2015), Mol. Biotechnol., 57, 574-588.
[Zhang 2015b] Zhang, J.; Shi, H.; Xu, L.; Zhu, X.; Li, X. Site-directed mutagenesis of a hyperthermophilic endoglucanase Cel12B from Thermotoga maritima based on rational design (2015), PLoS ONE, 10, e0133824.
[Huang 2005b] Huang, Y.; Krauss, G.; Cottaz, S.; Driguez, H.; Lipps, G. A highly acid-stable and thermostable endo-beta-glucanase from the thermoacidophilic archaeon Sulfolobus solfataricus (2005), Biochem. J., 15, 581-588 .
[Huy 2016b] Huy, N.D.; Nguyen, C.L.; Park, H.S.; Loc, N.H.; Choi, M.S.; Kim, D.H.; Seo, J.W.; Park, S.M. Characterization of a novel manganese dependent endoglucanase belongs in GH family 5 from Phanerochaete chrysosporium (2016), J. Biosci. Bioeng., 121, 154-159 .
[Kataoka 2014c] Kataoka, M.; Ishikawa, K. A new crystal form of a hyperthermophilic endocellulase (2014), Acta Crystallogr. Sect. F, 70, 878-883 .
[Kim 2011b] Kim, H.; Ishikawa, K. Functional analysis of hyperthermophilic endocellulase from Pyrococcus horikoshii by crystallographic snapshots (2011), Biochem. J., 437, 223-230 .
[Loc 2016] Loc, N.; Ngoc, L.; Quang, H.; Huy, N.; Luong, N. Cloning and expression of two genes coding endo-beta-1,4-glucanases from Trichoderma asperellum PQ34 in Pichia pastoris (2016), Chem. Papers, 70, 284-293 .
[Gao 2017] Gao, J.; Huang, J.W.; Li, Q.; Liu, W.; Ko, T.P.; Zheng, Y.; Xiao, X.; Kuo, C.J.; Chen, C.C.; Guo, R.T. Characterization and crystal structure of a thermostable glycoside hydrolase family 45 1,4-beta-endoglucanase from Thielavia terrestris (2017), Enzyme Microb. Technol., 99, 32-37 .
[Kim 2010b] Kim, H.; Ishikawa, K. Structure of hyperthermophilie endocellulase from Pyrococcus horikoshii (2010), Proteins, 78, 496-500 .
[Urresti 2018] Urresti, S.; Cartmell, A.; Liu, F.; Walton, P.H.; Davies, G.J. Structural studies of the unusual metal-ion site of the GH124 endoglucanase from Ruminiclostridium thermocellum (2018), Acta Crystallogr. Sect. F, 74, 496-505 .
[Zheng 2018] Zheng, F.; Vermaas, J.; Zheng, J.; Wang, Y.; Tu, T.; Wang, X.; Xie, X.; Yao, B.; Beckham, G.; Luo, H. Activity and thermostability of GH5 endoglucanase chimeras from mesophilic and thermophilic parents (2018), Appl. Environ. Microbiol., 85, e02079-18 .
[Suleiman 2019] Suleiman, M.; Schroeder, C.; Klippel, B.; Schaefers, C.; Krueger, A.; Antranikian, G. Extremely thermoactive archaeal endoglucanase from a shallow marine hydrothermal vent from Vulcano Island (2019), Appl. Microbiol. Biotechnol., 103, 1267-1274 .
[Daas 2018] Daas, M.J.A.; Nijsse, B.; van de Weijer, A.H.P.; Groenendaal, B.W.A.J.; Janssen, F.; van der Oost, J.; van Kranenburg, R. Engineering Geobacillus thermodenitrificans to introduce cellulolytic activity; expression of native and heterologous cellulase genes (2018), BMC Biotechnol., 18, 42 .
[Berto 2019] Berto, G.L.; Velasco, J.; Tasso Cabos Ribeiro, C.; Zanphorlin, L.M.; Noronha Domingues, M.; Tyago Murakami, M.; Polikarpov, I.; de Oliveira, L.C.; Ferraz, A.; Segato, F. Functional characterization and comparative analysis of two heterologous endoglucanases from diverging subfamilies of glycosyl hydrolase family 45 (2019), Enzyme Microb. Technol., 120, 23-35 .
[Li 2018a] Li, Z.; Pei, X.; Zhang, Z.; Wei, Y.; Song, Y.; Chen, L.; Liu, S.; Zhang, S.H. The unique GH5 cellulase member in the extreme halotolerant fungus Aspergillus glaucus CCHA is an endoglucanase with multiple tolerance to salt, alkali and heat prospects for straw degradation applications (2018), Extremophiles, 22, 675-685 .
[Hua 2018] Hua, C.; Li, W.; Han, W.; Wang, Q.; Bi, P.; Han, C.; Zhu, L. Characterization of a novel thermostable GH7 endoglucanase from Chaetomium thermophilum capable of xylan hydrolysis (2018), Int. J. Biol. Macromol., 117, 342-349 .
[Zhao 2018] Zhao, J.; Guo, C.; Zhang, L.; Tian, C. Biochemical and functional characterization of a novel thermoacidophilic, heat and halo-ionic liquids tolerant endo-beta-1,4-glucanase from saline-alkaline lake soil microbial metagenomic DNA (2018), Int. J. Biol. Macromol., 118, 1035-1044 .
[Boyce 2018] Boyce, A.; Walsh, G. Expression and characterisation of a thermophilic endo-1,4-beta-glucanase from Sulfolobus shibatae of potential industrial application (2018), Mol. Biol. Rep., 45, 2201-2211 .
[Jensen 2018] Jensen, M.S.; Fredriksen, L.; MacKenzie, A.K.; Pope, P.B.; Leiros, I.; Chylenski, P.; Williamson, A.K.; Christopeit, T.; Ostby, H.; Vaaje-Kolstad, G.; Eijsink, V.G.H. Discovery and characterization of a thermostable two-domain GH6 endoglucanase from a compost metagenome (2018), PLoS ONE, 13, e0197862 .
[Schroeder 2018] Schroeder, C.; Burkhardt, C.; Busch, P.; Schirrmacher, G.; Claren, J.; Antranikian, G. Characterization of a theme C glycoside hydrolase family 9 endo-beta-glucanase from a biogas reactor metagenome (2018), Protein J., 37, 454-460 .
[Ma 2020] Ma, L.; Aizhan, R.; Wang, X.; Yi, Y.; Shan, Y.; Liu, B.; Zhou, Y.; Lue, X. Cloning and characterization of low-temperature adapted GH5-CBM3 endo-cellulase from Bacillus subtilis 1AJ3 and their application in the saccharification of switchgrass and coffee grounds (2020), AMB Express, 10, 42.